# Flutafuranol F 18 (USAN)
KEGG drug D10706

Properties
  Formula: C14H11FN2O2
  Exact mass: 257.0830
  Mol weight: 258.25

Efficacy
  Diagnostic (Alzheimer's disease), Radioactive agent

Cross-references
  CAS: 1211333-21-9
  PubChem: 254741667
